# References for The ATP-binding Cassette (ABC) Superfamily (TC 3.A.1) (part 2 of 3)

Herget, M., N. Kreissig, C. Kolbe, C. Schölz, R. Tampé, and R. Abele. (2009). Purification and reconstitution of the antigen transport complex TAP: a prerequisite for determination of peptide stoichiometry and ATP hydrolysis. J. Biol. Chem. 284: 33740-33749.
Hettema, E.H., C.W. van Roermund, B. Distel, M. van den Berg, C. Vilela, C. Rodrigues-Pousada, R.J. Wanders, and H.F. Tabak. (1996). The ABC transporter proteins Pat1 and Pat2 are required for import of long-chain fatty acids into peroxisomes of Saccharomyces cerevisiae. EMBO. J. 15: 3813-3822.
Higgins, C.F. (1995). The ABC of channel regulation. Cell 82: 693-696.
Hinsa, S.M., M. Espinosa-Urgel, J.L. Ramos, and G.A. O'Toole. (2003). Transition from reversible to irreversible attachment during biofilm formation by Pseudomonas fluorescens WCS365 requires an ABC transporter and a large secreted protein. Mol. Microbiol. 49: 905-918.
Hiron, A., E. Borezée-Durant, J.C. Piard, and V. Juillard. (2007). Only one of four oligopeptide transport systems mediates nitrogen nutrition in Staphylococcus aureus. J. Bacteriol. 189: 5119-5129.
Holland, I.B. and M.A. Blight. (1999). ABC-ATPases, adaptable energy generators fuelling transmembrane movement of a variety of molecules in organisms from bacteria to humans. J. Mol. Biol. 293: 381-399.
Holland, I.B., S.P.C. Cole, K. Kuchler, and C.F. Higgins (Eds.). (2003). ABC Proteins: From Bacteria to Man. London: Academic Press/Elsevier Science.
Hollenstein, K., D.C. Frei, and K.P. Locher. (2007). Structure of an ABC transporter in complex with its binding protein. Nature 446: 213-216.
Holmes, A.R., S. Tsao, S.W. Ong, E. Lamping, K. Niimi, B.C. Monk, M. Niimi, A. Kaneko, B.R. Holland, J. Schmid, and R.D. Cannon. (2006). Heterozygosity and functional allelic variation in the Candida albicans efflux pump genes CDR1 and CDR2. Mol. Microbiol. 62: 170-186.
Holmes, A.R., Y.H. Lin, K. Niimi, E. Lamping, M. Keniya, M. Niimi, K. Tanabe, B.C. Monk, and R.D. Cannon. (2008). ABC transporter Cdr1p contributes more than Cdr2p does to fluconazole efflux in fluconazole-resistant Candida albicans clinical isolates. Antimicrob. Agents Chemother. 52: 3851-3862.
Horlacher, R., K.B. Xavier, H. Santos, J. DiRuggiero, M. Kossmann, and W. Boos. (1998). Archaeal binding protein-dependent ABC transporter: molecular and biochemical analysis of the trehalose/maltose transport system of the hyperthermophilic archaeon Thermococcus litoralis. J. Bacteriol. 180: 680-689.
Hosie, A.H., D. Allaway, C.S. Galloway, H.A. Dunsby, and P.S. Poole. (2002). Rhizobium leguminosarum has a second general amino acid permease with unusually broad substrate specificity and high similarity to branched-chain amino acid transporters (Bra/LIV) of the ABC family. J. Bacteriol. 184: 4071-4080.
Hou, Y.X., J.R. Riordan, and X.B. Chang. (2003). ATP binding, not hydrolysis, at the first nucleotide-binding domain of multidrug resistance-associated protein MRP1 enhances ADP.Vi trapping at the second domain. J. Biol. Chem. 278: 3599-3605.
Hugouvieux-Cotte-Pattat, N. and S. Reverchon. (2001). Two transporters, TogT and TogMNAB, are responsible for oligogalacturonide uptake in Erwinia chrysanthemi 3937. Mol. Microbiol. 41: 1125-1132.
Hullo, M.F., S. Auger, E. Dassa, A. Danchin, and I. Martin-Verstraete. (2004). The metNPQ operon of Bacillus subtilis encodes an ABC permease transporting methionine sulfoxide, D- and L-methionine. Res. Microbiol. 155: 80-86.
Hunnicutt, D.W., M.J. Kempf, and M.J. McBride. (2002). Mutations in Flavobacterium johnsoniae gldF and gldG disrupt gliding motility and interfere with membrane localization of GldA. J. Bacteriol. 184: 2370-2378.
Hvorup, R.N., B.A. Goetz, M. Niederer, K. Hollenstein, E. Perozo, and K.P. Locher. (2007). Asymmetry in the structure of the ABC transporter-binding protein complex BtuCD-BtuF. Science 317: 1387-1390.
Hyink, O., P.A. Wescombe, M. Upton, N. Ragland, J.P. Burton, and J.R. Tagg. (2007). Salivaricin A2 and the novel lantibiotic salivaricin B are encoded at adjacent loci on a 190-kilobase transmissible megaplasmid in the oral probiotic strain Streptococcus salivarius K12. Appl. Environ. Microbiol. 73: 1107-1113.
Igarashi, Y., K.F. Aoki, H. Mamitsuka, K. Kuma, and M. Kanehisa. (2004). The evolutionary repertoires of the eukaryotic-type ABC transporters in terms of the phylogeny of ATP-binding domains in eukaryotes and prokaryotes. Mol Biol Evol 21: 2149-2160.
Iliás, A., Z. Urbán, T.L. Seidl, O. Le Saux, E. Sinkó, C.D. Boyd, B. Sarkadi, and A. Váradi. (2002). Loss of ATP-dependent transport activity in pseudoxanthoma elasticum-associated mutants of human ABCC6 (MRP6). J. Biol. Chem. 277: 16860-16867.
Ito, Y., K. Kanamaru, N. Taniguchi, S. Miyamoto, and H. Tokuda. (2006). A novel ligand bound ABC transporter, LolCDE, provides insights into the molecular mechanisms underlying membrane detachment of bacterial lipoproteins. Mol. Microbiol. 62: 1064-1075.
Iwaki, T., Y. Giga-Hama, and K. Takegawa. (2006). A survey of all 11 ABC transporters in fission yeast: two novel ABC transporters are required for red pigment accumulation in a Schizosaccharomyces pombe adenine biosynthetic mutant. Microbiology 152: 2309-2321.
Janas, E., M. Hofacker, M. Chen, S. Gompf, C. van der Does, and R. Tampé. (2003). The ATP hydrolysis cycle of the nucleotide-binding domain of the mitochondrial ATP-binding cassette transporter Mdl1p. J. Biol. Chem. 278: 26862-26869.
Janvilisri, T., H. Venter, S. Shahi, G. Reuter, L. Balakrishnan, and H.W. van Veen. (2003). Sterol transport by the human breast cancer resistance protein (ABCG2) expressed in Lactococcus lactis. J. Biol. Chem. 278: 20645-20651.
Jedlitschky, G., B. Burchell, and D. Keppler. (2000). The multidrug resistance protein 5 functions as an ATP-dependent export pump for cyclic nucleotides. J. Biol. Chem. 275: 30069-30074.
Jensen, J.B., N.K. Peters, and T.V. Bhuvaneswari. (2002). Redundancy in periplasmic binding protein-dependent transport systems for trehalose, sucrose, and maltose in Sinorhizobium meliloti. J. Bacteriol. 184: 2978-2986.
Jordan, I.K., K.C. Kota, G. Cui, C.H. Thompson, and N.A. McCarty. (2008). Evolutionary and functional divergence between the cystic fibrosis transmembrane conductance regulator and related ATP-binding cassette transporters. Proc. Natl. Acad. Sci. USA 105: 18865-18870.
Joshi, S.M., A.K. Pandey, N. Capite, S.M. Fortune, E.J. Rubin, and C.M. Sassetti. (2006). Characterization of mycobacterial virulence genes through genetic interaction mapping. Proc. Natl. Acad. Sci. USA 103: 11760-11765.
Kadaba, N.S., J.T. Kaiser, E. Johnson, A. Lee, and D.C. Rees. (2008). The high-affinity E. coli methionine ABC transporter: structure and allosteric regulation. Science 321: 250-253.
Kagawa, T., N. Watanabe, K. Mochizuki, A. Numari, Y. Ikeno, J. Itoh, H. Tanaka, I.M. Arias, and T. Mine. (2008). Phenotypic differences in PFIC2 and BRIC2 correlate with protein stability of mutant Bsep and impaired taurocholate secretion in MDCK II cells. Am. J. Physiol. Gastrointest Liver Physiol 294: G58-67.
Kahnert, A., P. Vermeij, C. Wietek, P. James, T. Leisinger, and M.A. Kertesz. (2000). The ssu locus plays a key role in organosulfur metabolism in Pseudomonas putida S-313. J. Bacteriol. 182: 2869-2878.
Kala, S.V., M.W. Neely, G. Kala, C.I. Prater, D.W. Atwood, J.S. Rice, and M.W. Lieberman. (2000). The MRP2/cMOAT transporter and arsenic-glutathione complex formation are required for biliary excretion of arsenic. J. Biol. Chem. 275: 33404-33408.
Kamakura, A., Y. Fujimoto, Y. Motohashi, K. Ohashi, A. Ohashi-Kobayashi, and M. Maeda. (2008). Functional dissection of transmembrane domains of human TAP-like (ABCB9). Biochem. Biophys. Res. Commun. 377: 847-851.
Kanamaru, K., N. Taniguchi, S. Miyamoto, S. Narita, and H. Tokuda. (2007). Complete reconstitution of an ATP-binding cassette transporter LolCDE complex from separately isolated subunits. FEBS J. 274: 3034-3043.
Kappes, R.M. and E. Bremer. (1998). Response of Bacillus subtilis to high osmolarity: uptake of carnitine, crotonobetaine and ?-butyrobetaine via the ABC transport system OpuC. Microbiology 144: 83-90.
Kashiwagi, K., M.H. Tsuhako, K. Sakata, T. Saisho, A. Igarashi, S.O. da Costa, and K. Igarashi. (1998). Relationship between spontaneous aminoglycoside resistance in Escherichia coli and a decrease in oligopeptide binding protein. J. Bacteriol. 180: 5484-5488.
Kawai, E., H. Akatsuka, A. Idei, T. Shibatani, and K. Omori. (1998). Serratia marcescens S-layer protein is secreted extracellularly via an ATP-binding cassette exporter, the Lip system. Mol. Microbiol. 27: 941-952.
Kehres, D.G., A. Janakiraman, J.M. Slauch, and M.E. Maguire. (2002). SitABCD is the alkaline Mn2+ transporter of Salmonella enterica serovar Typhimurium. J. Bacteriol. 184: 3159-3166.
Kempf, B. and E. Bremer. (1998). Uptake and synthesis of compatible solutes as microbial stress responses to high-osmolality environments. Arch. Microbiol. 170: 319-330.
Keppler, D. (1999). Export pumps for glutathione S-conjugates. Free Radic Biol Med 27: 985-991.
Keppler, D. and J. Konig. (1997). Hepatic canalicular membrane 5: Expression and localization of the conjugate export pump encoded by the MRP2 (cMRP/cMOAT) gene in liver. FASEB J. 11: 509-516.
Kim, C., S. Song, and C. Park. (1997). The D-allose operon of Escherichia coli K-12. J. Bacteriol. 179: 7631-7637.
Kim, D.Y., L. Bovet, M. Maeshima, E. Martinoia, and Y. Lee. (2007). The ABC transporter AtPDR8 is a cadmium extrusion pump conferring heavy metal resistance. Plant J. 50: 207-218.
Kim, H. and S.K. Farrand. (1997). Characterization of the acc operon from the nopaline-type Ti plasmid pTiC58, which encodes utilization of agrocinopines A and B and susceptibility to agrocin 84. J. Bacteriol. 179: 7559-7572.
Klein, I., B. Sarkadi, and A. Váradi. (1999). An inventory of the human ABC proteins. Biochim. Biophys. Acta. 1461: 237-262.
Kobayashi, N., K. Nishino, and A. Yamaguchi. (2001). Novel macrolide-specific ABC-type efflux transporter in Escherichia coli. J. Bacteriol. 183: 5639-5644.
Kobayashi, N., N. Kobayashi, A. Yamaguchi, and T. Nishi. (2009). Characterization of the ATP-dependent sphingosine-1-phosphate transporter in rat erythrocytes. J. Biol. Chem. [Epub: Ahead of Print]
Kogan, I., M. Ramjeesingh, C. Li, J.F. Kidd, Y. Wang, E.M. Leslie, S.P. Cole, and C.E. Bear. (2003). CFTR directly mediates nucleotide-regulated glutathione flux. EMBO. J. 22: 1981-1989.
Koide, A. and J.A. Hoch. (1994). Identification of a second oligopeptide transport system in Bacillus subtilis and determination of its role in sporulation. Mol. Microbiol. 13: 417-426.
Kolenbrander, P.E., R.N. Andersen, R.A. Baker, and H.F. Jenkinson. (1998). The adhesion-associated sca operon in Streptococcus gordonii encodes an inducible high-affinity ABC transporter for Mn2+ uptake. J. Bacteriol. 180: 290-295.
Koyanagi, T., T. Katayama, H. Suzuki, and H. Kumagai. (2004). Identification of the LIV-I/LS system as the third phenylalanine transporter in Escherichia coli K-12. J. Bacteriol. 186: 343-350.
Krehenbrink, M. and J.A. Downie. (2008). Identification of protein secretion systems and novel secreted proteins in Rhizobium leguminosarum bv. viciae. BMC Genomics 9: 55.
Krejcík, Z., K. Denger, S. Weinitschke, K. Hollemeyer, V. Paces, A.M. Cook, and T.H. Smits. (2008). Sulfoacetate released during the assimilation of taurine-nitrogen by Neptuniibacter caesariensis: purification of sulfoacetaldehyde dehydrogenase. Arch. Microbiol. 190: 159-168.
Krishnamurthy, P.C., G. Du, Y. Fukuda, D. Sun, J. Sampath, K.E. Mercer, J. Wang, B. Sosa-Pineda, K.G. Murti, and J.D. Schuetz. (2006). Identification of a mammalian mitochondrial porphyrin transporter. Nature 443: 586-589.
Kuan, G., E. Dassa, W. Saurin, M. Hofnung, and M.H. Saier, Jr. (1995). Phylogenetic analyses of the ATP-binding constituents of bacterial extracytoplasmic receptor-dependent ABC-type nutrient uptake permeases. Res. Microbiol. 146: 271-278.
Légaré, D., D. Richard, R. Mukhopadhyay, Y.D. Stierhof, B.P. Rosen, A. Haimeur, B. Papadopoulou, and M. Ouellette. (2001). The Leishmania ATP-binding cassette protein PGPA is an intracellular metal-thiol transporter ATPase. J. Biol. Chem. 276: 26301-26307.
Lagos, R., J.E. Villanueva, and O. Monasterio. (1999). Identification and properties of the genes encoding microcin E492 and its immunity protein. J. Bacteriol. 181: 212-217.
Lagos, R., M. Baeza, G. Corsini, C. Hetz, E. Strahsburger, J.A. Castillo, C. Vergara, and O. Monasterio. (2001). Structure, organization and characterization of the gene cluster involved in the production of microcin E492, a channel-forming bacteriocin. Mol. Microbiol. 42: 229-243.
Lambert, A., M. Østerås, K. Mandon, M.C. Poggi, and D. Le Rudulier. (2001). Fructose uptake in Sinorhizobium meliloti is mediated by a high-affinity ATP-binding cassette transport system. J. Bacteriol. 183: 4709-4717.
Lange, H., G. Kispal, and R. Lill. (1999). Mechanism of iron transport to the site of heme synthesis inside yeast mitochondria. J. Biol. Chem. 274: 18989-18996.
Larsen, P.B., J. Cancel, M. Rounds, and V. Ochoa. (2007). Arabidopsis ALS1 encodes a root tip and stele localized half type ABC transporter required for root growth in an aluminum toxic environment. Planta 225: 1447-1458.
Latunde-Dada, G.O., R.J. Simpson, and A.T. McKie. (2006). Recent advances in mammalian haem transport. Trends. Biochem. Sci. 31: 182-188.
Lee, E.M., S.H. Ahn, J.H. Park, J.H. Lee, S.C. Ahn, and I.S. Kong. (2004). Identification of oligopeptide permease (opp) gene cluster in Vibrio fluvialis and characterization of biofilm production by oppA knockout mutation. FEMS Microbiol. Lett. 240: 21-30.
Lee, M., K. Lee, J. Lee, E.W. Noh, and Y. Lee. (2005). AtPDR12 contributes to lead resistance in Arabidopsis. Plant Physiol. 138: 827-836.
Lee, S.J., A. Böhm, M. Krug, and W. Boos. (2007). The ABC of binding-protein-dependent transport in Archaea. Trends Microbiol. 15: 389-397.
Leon-Kempis, M.d.e.l.R., E. Guccione, F. Mulholland, M.P. Williamson, and D.J. Kelly. (2006). The Campylobacter jejuni PEB1a adhesin is an aspartate/glutamate-binding protein of an ABC transporter essential for microaerobic growth on dicarboxylic amino acids. Mol. Microbiol. 60: 1262-1275.
Leslie, E.M., A. Haimeur, and M.P. Waalkes. (2004). Arsenic transport by the human multidrug resistance protein 1 (MRP1/ABCC1). Evidence that a tri-glutathione conjugate is required. J. Biol. Chem. 279: 32700-32708.
Létoffé, S., P. Delepelaire, and C. Wandersman. (2008). Functional differences between heme permeases: Serratia marcescens HemTUV permease exhibits a narrower substrate specificity (restricted to heme) than the Escherichia coli DppABCDF peptide-heme permease. J. Bacteriol. 190: 1866-1870.
Li, C., P.C. Krishnamurthy, H. Penmatsa, K.L. Marrs, X.Q. Wang, M. Zaccolo, K. Jalink, M. Li, D.J. Nelson, J.D. Schuetz, and A.P. Naren. (2007). Spatiotemporal coupling of cAMP transporter to CFTR chloride channel function in the gut epithelia. Cell 131: 940-951.
Li, Y. and W.A. Prinz. (2004). ATP-binding cassette (ABC) transporters mediate nonvesicular, raft-modulated sterol movement from the plasma membrane to the endoplasmic reticulum. J. Biol. Chem. 279: 45226-45234.
Lim, K.H., C.E. Jones, R.N. vanden Hoven, J.L. Edwards, M.L. Falsetta, M.A. Apicella, M.P. Jennings, and A.G. McEwan. (2008). Metal binding specificity of the MntABC permease of Neisseria gonorrhoeae and its influence on bacterial growth and interaction with cervical epithelial cells. Infect. Immun. 76: 3569-3576.
Lin, H.T., V.N. Bavro, N.P. Barrera, H.M. Frankish, S. Velamakanni, H.W. van Veen, C.V. Robinson, M.I. Borges-Walmsley, and A.R. Walmsley. (2009). MacB ABC transporter is a dimer whose ATPase activity and macrolide-binding capacity are regulated by the membrane fusion protein MacA. J. Biol. Chem. 284: 1145-1154.
Linton, K.J. and C.F. Higgins. (1998). The Escherichia coli ATP-binding cassette (ABC) proteins. Mol. Microbiol. 28: 5-13.
Liu, G., R. Sánchez-Fernández, Z.S. Li, and P.A. Rea. (2001). Enhanced multispecificity of arabidopsis vacuolar multidrug resistance-associated protein-type ATP-binding cassette transporter, AtMRP2. J. Biol. Chem. 276: 8648-8656.
Liu, M., W.N. Tanaka, H. Zhu, G. Xie, D.M. Dooley, and B. Lei. (2008). Direct hemin transfer from IsdA to IsdC in the iron-regulated surface determinant (Isd) heme acquisition system of Staphylococcus aureus. J. Biol. Chem. 283: 6668-6676.
Locher, K.P., A.T. Lee, and D.C. Rees. (2002). The E. coli BtuCD structure: a framework for ABC transporter architecture and mechanism. Science 296: 1091-1098.
Loo, T.W., M.C. Bartlett, and D.M. Clarke. (2003). Drug binding in human P-glycoprotein causes conformational changes in both nucleotide-binding domains. J. Biol. Chem. 278: 1575-1578.
Lu, B., C. Xu, K. Awai, A.D. Jones, and C. Benning. (2007). A small ATPase protein of Arabidopsis, TGD3, involved in chloroplast lipid import. J. Biol. Chem. 282: 35945-35953.
Lubelski, J., A. de Jong, R. van Merkerk, H. Agustiandari, O.P. Kuipers, J. Kok, and A.J. Driessen. (2006). LmrCD is a major multidrug resistance transporter in Lactococcus lactis. Mol. Microbiol. 61: 771-781.
Lubelski, J., P. Mazurkiewicz, R. van Merkerk, W.N. Konings, and A.J. Driessen. (2004). ydaG and ydbA of Lactococcus lactis encode a heterodimeric ATP-binding cassette-type multidrug transporter. J. Biol. Chem. 279: 34449-34455.
Luckenbach, T. and D. Epel. (2008). ABCB- and ABCC-type transporters confer multixenobiotic resistance and form an environment-tissue barrier in bivalve gills. Am. J. Physiol. Regul Integr Comp Physiol 294: R1919-1929.
Méndez, C. and J.A. Salas. (1998). ABC transporters in antibiotic-producing actinomycetes. FEMS Microbiol. Lett. 158: 1-8.
Mühlenhoff, U. and R. Lill. (2000). Biogenesis of iron-sulfur proteins in eukaryotes: a novel task of mitochondria that is inherited from bacteria. Biochim. Biophys. Acta. 1459: 370-382.
Maeda, S. and T. Omata. (1997). Substrate-binding lipoprotein of the cyanobacterium Synechococcus sp. strain PCC 7942 involved in the transport of nitrate and nitrite. J. Biol. Chem. 272: 3036-3041.
Maeda, S. and T. Omata. (2009). Nitrite transport activity of the ABC-type cyanate transporter of the cyanobacterium Synechococcus elongatus. J. Bacteriol. 191: 3265-3272.
Mahé, Y., Y. Lemoine, and K. Kuchler. (1996). The ATP binding cassette transporters Pdr5 and Snq2 of Saccharomyces cerevisiae can mediate transport of steroids in vivo. J. Biol. Chem. 271: 25167-25172.
Mahmood, N.A., E. Biemans-Oldehinkel, J.S. Patzlaff, G.K. Schuurman-Wolters, and B. Poolman. (2006). Ion specificity and ionic strength dependence of the osmoregulatory ABC transporter OpuA. J. Biol. Chem. 281: 29830-29839.
Makdessi, K., J.R. Andreesen, and A. Pich. (2001). Tungstate Uptake by a highly specific ABC transporter in Eubacterium acidaminophilum. J. Biol. Chem. 276: 24557-24564.
Malinverni, J.C. and T.J. Silhavy. (2009). An ABC transport system that maintains lipid asymmetry in the gram-negative outer membrane. Proc. Natl. Acad. Sci. USA 106: 8009-8014.
Mao, Q., R.G. Deeley, and S.P. Cole. (2000). Functional reconstitution of substrate transport by purified multidrug resistance protein MRP1 (ABCC1) in phospholipid vesicles. J. Biol. Chem. 275: 34166-34172.
Margolles, A., A.B. Flórez, J.A. Moreno, D. van Sinderen, and C.G. de los Reyes-Gavilán. (2006). Two membrane proteins from Bifidobacterium breve UCC2003 constitute an ABC-type multidrug transporter. Microbiology 152: 3497-3505.
Mason, K.M., M.E. Bruggeman, R.S. Munson, and L.O. Bakaletz. (2006). The non-typeable Haemophilus influenzae Sap transporter provides a mechanism of antimicrobial peptide resistance and SapD-dependent potassium acquisition. Mol. Microbiol. 62: 1357-1372.
Matsumoto-Nakano, M. and H.K. Kuramitsu. (2006). Role of bacteriocin immunity proteins in the antimicrobial sensitivity of Streptococcus mutans. J. Bacteriol. 188: 8095-8102.
Matsumura, Y., N. Ban, K. Ueda, and N. Inagaki. (2006). Characterization and classification of ATP-binding cassette transporter ABCA3 mutants in fatal surfactant deficiency. J. Biol. Chem. 281: 34503-34514.
Matsuo, T., J. Chen, Y. Minato, W. Ogawa, T. Mizushima, T. Kuroda, and T. Tsuchiya. (2008). SmdAB, a heterodimeric ABC-Type multidrug efflux pump, in Serratia marcescens. J. Bacteriol. 190: 648-654.
McAuliffe, O., R.P. Ross, and C. Hill. (2001). Lantibiotics: structure, biosynthesis and mode of action. FEMS Microbiol. Rev. 25: 285-308.
Medrano, M.S., Y. Ding, X.G. Wang, P. Lu, J. Coburn, and L.T. Hu. (2007). Regulators of expression of the oligopeptide permease A proteins of Borrelia burgdorferi. J. Bacteriol. 189: 2653-2659.
Menéndez, N., A.F. Braña, J.A. Salas, and C. Méndez. (2007). Involvement of a chromomycin ABC transporter system in secretion of a deacetylated precursor during chromomycin biosynthesis. Microbiology 153: 3061-3070.
Miethke, M., O. Klotz, U. Linne, J.J. May, C.L. Beckering, and M.A. Marahiel. (2006). Ferri-bacillibactin uptake and hydrolysis in Bacillus subtilis. Mol. Microbiol. 61: 1413-1427.
Mikkat, S. and M. Hagemann. (2000). Molecular analysis of the ggtBCD gene cluster of Synechocystis sp. strain PCC6803 encoding subunits of an ABC transporter for osmoprotective compounds. Arch. Microbiol. 174: 273-282.
Mikolay, A. and D.H. Nies. (2009). The ABC-transporter AtmA is involved in nickel and cobalt resistance of Cupriavidus metallidurans strain CH34. Antonie Van Leeuwenhoek 96: 183-191.
Mishima, Y., K. Momma, W. Hashimoto, B. Mikami, and K. Murata. (2001). Super-channel in bacteria: function and structure of the macromolecule import system mediated by a pit-dependent ABC transporter. FEMS Microbiol. Lett. 204: 215-221.
Mitsuhashi, N., T. Miki, H. Senbongi, N. Yokoi, H. Yano, M. Miyazaki, N. Nakajima, T. Iwanaga, Y. Yokoyama, T. Shibata, and S. Seino. (2000). MTABC3, a novel mitochondrial ATP-binding cassette protein involved in iron homeostasis. J. Biol. Chem. 275: 17536-17540.
Mohn, W.W., R. van der Geize, G.R. Stewart, S. Okamoto, J. Liu, L. Dijkhuizen, and L.D. Eltis. (2008). The actinobacterial mce4 locus encodes a steroid transporter. J. Biol. Chem. 283: 35368-35374.
Molday, R.S. (2007). ATP-binding cassette transporter ABCA4: molecular properties and role in vision and macular degeneration. J. Bioenerg. Biomembr. 39: 507-517.
Molday, R.S., M. Zhong, and F. Quazi. (2009). The role of the photoreceptor ABC transporter ABCA4 in lipid transport and Stargardt macular degeneration. Biochim. Biophys. Acta. [Epub: Ahead of Print]
Mollapour, M., A. Shepherd, and P.W. Piper. (2008). Novel stress responses facilitate Saccharomyces cerevisiae growth in the presence of the monocarboxylate preservatives. Yeast 25: 169-177.
Momma, K., M. Okamoto, Y. Mishima, S. Mori, W. Hashimoto, and K. Murata. (2000). A novel bacterial ATP-binding cassette transporter system that allows uptake of macromolecules. J. Bacteriol. 182: 3998-4004.
Montañez, G.E., M.N. Neely, and Z. Eichenbaum. (2005). The streptococcal iron uptake (Siu) transporter is required for iron uptake and virulence in a zebrafish infection model. Microbiology 151: 3749-3757.
Moslavac, S., K. Nicolaisen, O. Mirus, F. Al Dehni, R. Pernil, E. Flores, I. Maldener, and E. Schleiff. (2007). A TolC-like protein is required for heterocyst development in Anabaena sp. strain PCC 7120. J. Bacteriol. 189: 7887-7895.
Murat, D., L. Goncalves, and E. Dassa. (2008). Deletion of the Escherichia coli uup gene encoding a protein of the ATP binding cassette superfamily affects bacterial competitiveness. Res. Microbiol. 159: 671-677.
Murata, K., S. Kawai, B. Mikami, and W. Hashimoto. (2008). Superchannel of bacteria: biological significance and new horizons. Biosci. Biotechnol. Biochem. 72: 265-277.
Nagao, K., Y. Kimura, M. Mastuo, and K. Ueda. (2010). Lipid outward translocation by ABC proteins. FEBS Lett. [Epub: Ahead of Print]
Nagao, K., Y. Taguchi, M. Arioka, H. Kadokura, A. Takatsuki, K. Yoda, and M. Yamasaki. (1995). bfr1+, a novel gene of Schizosaccharomyces pombe which confers brefeldin A resistance, is structurally related to the ATP-binding cassette superfamily. J. Bacteriol. 177: 1536-1543.
Nagy, R., H. Grob, B. Weder, P. Green, M. Klein, A. Frelet, J.K. Schjoerring, C.A. Brearley, and E. Martinoia. (2009). The Arabidopsis ATP-binding cassette protein ATMRP5/ATABCC5 is a high-affinity inositol hexakisphosphate transporter involved in guard cell signaling and phytate storage. J. Biol. Chem. [Epub: Ahead of Print]
Nakano, S., M. Fukaya, and S. Horinouchi. (2006). Putative ABC transporter responsible for acetic acid resistance in Acetobacter aceti. Appl. Environ. Microbiol. 72: 497-505.
Nanavati, D.M., T.N. Nguyen, and K.M. Noll. (2005). Substrate specificities and expression patterns reflect the evolutionary divergence of maltose ABC transporters in Thermotoga maritima. J. Bacteriol. 187: 2002-2009.
Narita, S., K. Kanamaru, S. Matsuyama, and H. Tokuda. (2003). A mutation in the membrane subunit of an ABC transporter LolCDE complex causing outer membrane localization of lipoproteins against their inner membrane-specific signals. Mol. Microbiol. 49: 167-177.
Narita, S., K. Tanaka, S. Matsuyama, and H. Tokuda. (2002). Disruption of lolCDE, encoding an ATP-binding cassette transporter, is lethal for Escherichia coli and prevents release of lipoproteins from the inner membrane. J. Bacteriol. 184: 1417-1422.
Netz, D.J., H.G. Sahl, R. Marcelino, J. dos Santos Nascimento, S.S. de Oliveira, M.B. Soares, M. do Carmo de Freire Bastos, and R. Marcolino. (2001). Molecular characterisation of aureocin A70, a multi-peptide bacteriocin isolated from Staphylococcus aureus. J. Mol. Biol. 311: 939-949.
Neubauer, O., A. Alfandega, J. Schoknecht, U. Sternberg, A. Pohlmann, and T. Eitinger. (2009). Two essential arginine residues in the T components of energy-coupling factor transporters. J. Bacteriol. 191: 6482-6488.
Neumann, L. and R. Tampé. (1999). Kinetic analysis of peptide binding to the TAP transport complex: evidence for structural rearrangements induced by substrate binding. J. Mol. Biol. 294: 1203-1213.
Nishimura, T., Y. Takahashi, O. Yamaguchi, H. Suzuki, S. Maeda, and T. Omata. (2008). Mechanism of low CO2-induced activation of the cmp bicarbonate transporter operon by a LysR family protein in the cyanobacterium Synechococcus elongatus strain PCC 7942. Mol. Microbiol. 68: 98-109.
Novikova, M., A. Metlitskaya, K. Datsenko, T. Kazakov, A. Kazakov, B. Wanner, and K. Severinov. (2007). The Escherichia coli Yej transporter is required for the uptake of translation inhibitor microcin C. J. Bacteriol. 189: 8361-8365.
Nygaard, T.K., G.C. Blouin, M. Liu, M. Fukumura, J.S. Olson, M. Fabian, D.M. Dooley, and B. Lei. (2006). The mechanism of direct heme transfer from the streptococcal cell surface protein Shp to HtsA of the HtsABC transporter. J. Biol. Chem. 281: 20761-20771.
Obis, D., A. Guillot, J.C. Gripon, P. Renault, A. Bolotin, and M.Y. Mistou. (1999). Genetic and biochemical characterization of a high-affinity betaine uptake system (BusA) in Lactococcus lactis reveals a new functional organization within bacterial ABC transporters. J. Bacteriol. 181: 6238-6246.
Ohki, R., Giyanto, K. Tateno, W. Masuyama, S. Moriya, K. Kobayashi, and N. Ogasawara. (2003). The BceRS two-component regulatory system induces expression of the bacitracin transporter, BceAB, in Bacillus subtilis. Mol. Microbiol. 49: 1135-1144.
Ohki, R., K. Tateno, T. Takizawa, T. Aiso, and M. Murata. (2005). Transcriptional termination control of a novel ABC transporter gene involved in antibiotic resistance in Bacillus subtilis. J. Bacteriol. 187: 5946-5954.
Okuda, K., S. Yanagihara, T. Sugayama, T. Zendo, J. Nakayama, and K. Sonomoto. (2010). Functional significance of the E loop, a novel motif conserved in the lantibiotic immunity ATP-binding cassette transport systems. J. Bacteriol. 192: 2801-2808.
Okuda, K., Y. Aso, J. Nakayama, and K. Sonomoto. (2008). Cooperative transport between NukFEG and NukH in immunity against the lantibiotic nukacin ISK-1 produced by Staphylococcus warneri ISK-1. J. Bacteriol. 190: 356-362.
Oldham, M.L., D. Khare, F.A. Quiocho, A.L. Davidson, and J. Chen. (2007). Crystal structure of a catalytic intermediate of the maltose transporter. Nature 450: 515-521.
Oram, J.F., G. Wolfbauer, C. Tang, W.S. Davidson, and J.J. Albers. (2008). An amphipathic helical region of the N-terminal barrel of phospholipid transfer protein is critical for ABCA1-dependent cholesterol efflux. J. Biol. Chem. 283: 11541-11549.
Ortiz, D.F., L. Kreppel, D.M. Speiser, G. Scheel, G. McDonald, and D.W. Ow. (1992). Heavy metal tolerance in the fission yeast requires an ATP-binding cassette-type vacuolar membrane transporter. EMBO. J. 11: 3491-3499.
Ozvegy-Laczka, C., G. Köblös, B. Sarkadi, and A. Váradi. (2005). Single amino acid (482) variants of the ABCG2 multidrug transporter: major differences in transport capacity and substrate recognition. Biochim. Biophys. Acta. 1668: 53-63.
Papadelli, M., A. Karsioti, R. Anastasiou, M. Georgalaki, and E. Tsakalidou. (2007). Characterization of the gene cluster involved in the biosynthesis of macedocin, the lantibiotic produced by Streptococcus macedonicus. FEMS Microbiol. Lett. 272: 75-82.
Park, J.T., D. Raychaudhuri, H. Li, S. Normark, and D. Mengin-Lecreulx. (1998). MppA, a periplasmic binding protein essential for import of the bacterial cell wall peptide L-alanyl-γ-D-glutamyl-meso-diaminopimelate. J. Bacteriol. 180: 1215-1223.
Patzer, S.I. and K. Hantke. (1998). The ZnuABC high-affinity zinc uptake system and its regulator Zur in Escherichia coli. Mol. Microbiol. 28: 1199-1210.
Paulsen, I.T., A.M. Beness, and M.H. Saier, Jr. (1997). Computer-based analyses of the protein constituents of transport systems catalysing export of complex carbohydrates in bacteria. Microbiology 143(Pt8): 2685-2699.